Reaction catalysed:
- L-lysine + acetyl-CoA = N(6)-acetyl-L-lysine + CoA + H(+)
Rhea reactions: L-lysine + acetyl-CoA = N(6)-acetyl-L-lysine + CoA + H(+) (RHEA:69476)
Pathways recorded on its proteins:
- Amino-acid degradation; L-lysine degradation via acetylation pathway; glutarate from L-lysine (1)

Swiss-Prot proteins (1 in 1 organisms):
- Yarrowia lipolytica (strain CLIB 122 / E 150) (Yeast) (Candida lipolytica): LYC1 (P41929)

This is EC 2.3.1.306, acetyl-CoA:lysine N(6)-acetyltransferase.
Other names: lysine N(6)-acetyltransferase
Class: Transferases (EC 2.-.-.-) > Acyltransferases (EC 2.3.-.-) > Transferring groups other than amino-acyl groups (EC 2.3.1.-)
Comments:
- The enzyme catalyzes the first step of an L-lysine degradation pathway found in many fungal species.
- The enzyme is specific for acetyl-CoA as the acetyl donor. cf. EC 2.3.1.32.
